MNXR167824: reaction in the MetaNetX namespace

Reaction: (9Z)-octadecenoate (MNXM1364393) + H(+) (MNXM1) + sn-glycero-3-phospho-L-serine (MNXM741695) = 1-(9Z-octadecenoyl)-sn-glycero-3-phospho-L-serine (MNXM32944) + H2O (WATER)
Mass and charge balanced.
Compounds:
- (9Z)-octadecenoate (MNXM1364393; chebi:30823), C18H33O2, charge -1, SMILES CCCCCCCC/C=C\CCCCCCCC(=O)[O-]
- H(+) (MNXM1; mnx:PROTON), H, charge 1, SMILES [H+]
- sn-glycero-3-phospho-L-serine (MNXM741695; chebi:64765), C6H13NO8P, charge -1, SMILES [NH3+][C@@H](COP(=O)([O-])OC[C@H](O)CO)C(=O)[O-]
- 1-(9Z-octadecenoyl)-sn-glycero-3-phospho-L-serine (MNXM32944; chebi:74617), C24H45NO9P, charge -1, SMILES CCCCCCCC/C=C\CCCCCCCC(=O)OC[C@@H](O)COP(=O)([O-])OC[C@H]([NH3+])C(=O)[O-]
- H2O (WATER; mnx:WATER), H2O, charge 0, SMILES [H]O[H]

The same reaction in each source database:
- Rhea 40499: 1-(9Z-octadecenoyl)-sn-glycero-3-phospho-L-serine + H2O = sn-glycero-3-phospho-L-serine + (9Z)-octadecenoate + H(+)
